MNXR117086: acyl-CoA 5-desaturase

Reaction: (5Z,11Z,14Z)-eicosatrienoyl-CoA (MNXM13595) + 2 an oxidized b-type cytochrome (MNXM726594) + 2 H2O (WATER) = (11Z,14Z)-eicosadienoyl-CoA (MNXM1371294) + 2 a reduced b-type cytochrome (MNXM726611) + O2 (MNXM735438)
Not balanced or not checked.
EC numbers: 1.14.19.37 (acyl-CoA 5-desaturase)

The same reaction in each source database:
- MetaCyc RXN-11677: (11Z,14Z)-icosadienoyl-CoA + dioxygen + 2 a ferrocytochrome b5 + 2 H+ => sciadonoyl-CoA + 2 H2O + 2 a ferricytochrome b5
